MNXR162837: Triacylglycerol acylhydrolase (16:1(9Z)/16:1(9Z)/18:2(9Z,12Z))

Reaction: Triacylglycerol (16:1(9Z)/16:1(9Z)/18:2(9Z,12Z)) + H2O = (9Z,12Z)-octadecadienoate + 1,2-Diacyl-sn-glycerol (dihexadec-9-enoyl, n-C16:1)
Not balanced or not checked.

The same reaction in each source database:
- BiGG TAGAH_HDE_HDE_LNA_c (Triacylglycerol acylhydrolase (16:1(9Z)/16:1(9Z)/18:2(9Z,12Z))): 1,2-Diacyl-sn-glycerol (dihexadec-9-enoyl, n-C16:1) + H+ + Linoleic acid (all cis C18:2) n-6 = H2O H2O + Triacylglycerol (16:1(9Z)/16:1(9Z)/18:2(9Z,12Z))
